A compound

Properties
Formula: (C12H18O9)n

Name of this compound: Agarose
KEGG compound C01399

Cross-references
CAS: 9012-36-6
PubChem: 4589
ChEBI: 2511
